Pectins (part 4 of 10)
Mus musculus, Comparative Toxicogenomics Database, MeSH D010368

- [perfluorooctane sulfonic acid co-treated with Pectins] results in decreased expression of FBRS mRNA (PMID 36331819)
- [perfluorooctane sulfonic acid co-treated with Pectins] results in decreased expression of FBXL16 mRNA (PMID 36331819)
- [perfluorooctane sulfonic acid co-treated with Pectins] results in decreased expression of FBXL19 mRNA (PMID 36331819)
- [perfluorooctane sulfonic acid co-treated with Pectins] results in increased expression of FBXO21 mRNA (PMID 36331819)
- [perfluorooctane sulfonic acid co-treated with Pectins] results in decreased expression of FBXO34 mRNA (PMID 36331819)
- [perfluorooctane sulfonic acid co-treated with Pectins] results in increased expression of FBXO36 mRNA (PMID 36331819)
- [perfluorooctane sulfonic acid co-treated with Pectins] results in increased expression of FBXO6 mRNA (PMID 36331819)
- [perfluorooctane sulfonic acid co-treated with Pectins] results in increased expression of FCF1 mRNA (PMID 36331819)
- [perfluorooctane sulfonic acid co-treated with Pectins] results in increased expression of FCHSD1 mRNA (PMID 36331819)
- [perfluorooctane sulfonic acid co-treated with Pectins] results in decreased expression of FCNA mRNA (PMID 36331819)
- [perfluorooctane sulfonic acid co-treated with Pectins] results in increased expression of FDX1 mRNA (PMID 36331819)
- [perfluorooctane sulfonic acid co-treated with Pectins] results in decreased expression of FER1L5 mRNA (PMID 36331819)
- [perfluorooctane sulfonic acid co-treated with Pectins] results in increased expression of FERMT1 mRNA (PMID 36331819)
- [perfluorooctane sulfonic acid co-treated with Pectins] results in decreased expression of FERMT2 mRNA (PMID 36331819)
- [perfluorooctane sulfonic acid co-treated with Pectins] results in increased expression of FES mRNA (PMID 36331819)
- [perfluorooctane sulfonic acid co-treated with Pectins] results in increased expression of FEZ2 mRNA (PMID 36331819)
- [perfluorooctane sulfonic acid co-treated with Pectins] results in decreased expression of FGA mRNA (PMID 36331819)
- [perfluorooctane sulfonic acid co-treated with Pectins] results in decreased expression of FGB mRNA (PMID 36331819)
- [perfluorooctane sulfonic acid co-treated with Pectins] results in decreased expression of FGD6 mRNA (PMID 36331819)
- [perfluorooctane sulfonic acid co-treated with Pectins] results in decreased expression of FGF1 mRNA (PMID 36331819)
- [perfluorooctane sulfonic acid co-treated with Pectins] results in decreased expression of FGF21 mRNA (PMID 36331819)
- [perfluorooctane sulfonic acid co-treated with Pectins] results in increased expression of FGF9 mRNA (PMID 36331819)
- [perfluorooctane sulfonic acid co-treated with Pectins] results in decreased expression of FGFR2 mRNA (PMID 36331819)
- [perfluorooctane sulfonic acid co-treated with Pectins] results in decreased expression of FGFR4 mRNA (PMID 36331819)
- [perfluorooctane sulfonic acid co-treated with Pectins] results in increased expression of FGFRL1 mRNA (PMID 36331819)
- [perfluorooctane sulfonic acid co-treated with Pectins] results in decreased expression of FGG mRNA (PMID 36331819)
- [perfluorooctane sulfonic acid co-treated with Pectins] results in decreased expression of FGL1 mRNA (PMID 36331819)
- [perfluorooctane sulfonic acid co-treated with Pectins] results in increased expression of FHAD1 mRNA (PMID 36331819)
- [perfluorooctane sulfonic acid co-treated with Pectins] results in increased expression of FHIT mRNA (PMID 36331819)
- [perfluorooctane sulfonic acid co-treated with Pectins] results in decreased expression of FHOD1 mRNA (PMID 36331819)
- [perfluorooctane sulfonic acid co-treated with Pectins] results in increased expression of FIGNL1 mRNA (PMID 36331819)
- [perfluorooctane sulfonic acid co-treated with Pectins] results in decreased expression of FIP1L1 mRNA (PMID 36331819)
- [perfluorooctane sulfonic acid co-treated with Pectins] results in increased expression of FITM1 mRNA (PMID 36331819)
- [perfluorooctane sulfonic acid co-treated with Pectins] results in increased expression of FKBP1A mRNA (PMID 36331819)
- [perfluorooctane sulfonic acid co-treated with Pectins] results in increased expression of FLACC1 mRNA (PMID 36331819)
- [perfluorooctane sulfonic acid co-treated with Pectins] results in increased expression of FLOT1 mRNA (PMID 36331819)
- [perfluorooctane sulfonic acid co-treated with Pectins] results in decreased expression of FLOT2 mRNA (PMID 36331819)
- [perfluorooctane sulfonic acid co-treated with Pectins] results in increased expression of FLVCR2 mRNA (PMID 36331819)
- [perfluorooctane sulfonic acid co-treated with Pectins] results in increased expression of FMN2 mRNA (PMID 36331819)
- [perfluorooctane sulfonic acid co-treated with Pectins] results in increased expression of FMO5 mRNA (PMID 36331819)
- [perfluorooctane sulfonic acid co-treated with Pectins] results in decreased expression of FN1 mRNA (PMID 36331819)
- [perfluorooctane sulfonic acid co-treated with Pectins] results in decreased expression of FNDC4 mRNA (PMID 36331819)
- [perfluorooctane sulfonic acid co-treated with Pectins] results in decreased expression of FNTA mRNA (PMID 36331819)
- [perfluorooctane sulfonic acid co-treated with Pectins] results in increased expression of FOPNL mRNA (PMID 36331819)
- [perfluorooctane sulfonic acid co-treated with Pectins] results in decreased expression of FOXA3 mRNA (PMID 36331819)
- [perfluorooctane sulfonic acid co-treated with Pectins] results in decreased expression of FOXJ1 mRNA (PMID 36331819)
- [perfluorooctane sulfonic acid co-treated with Pectins] results in decreased expression of FOXO1 mRNA (PMID 36331819)
- [perfluorooctane sulfonic acid co-treated with Pectins] results in decreased expression of FOXO4 mRNA (PMID 36331819)
- [perfluorooctane sulfonic acid co-treated with Pectins] results in decreased expression of FOXP4 mRNA (PMID 36331819)
- [perfluorooctane sulfonic acid co-treated with Pectins] results in decreased expression of FRAT2 mRNA (PMID 36331819)
- [perfluorooctane sulfonic acid co-treated with Pectins] results in decreased expression of FRMD4B mRNA (PMID 36331819)
- [perfluorooctane sulfonic acid co-treated with Pectins] results in decreased expression of FRYL mRNA (PMID 36331819)
- [perfluorooctane sulfonic acid co-treated with Pectins] results in increased expression of FTH1 mRNA (PMID 36331819)
- [perfluorooctane sulfonic acid co-treated with Pectins] results in increased expression of FTL1 mRNA (PMID 36331819)
- [perfluorooctane sulfonic acid co-treated with Pectins] results in increased expression of FTL1-PS1 mRNA (PMID 36331819)
- [perfluorooctane sulfonic acid co-treated with Pectins] results in increased expression of FUNDC2 mRNA (PMID 36331819)
- [perfluorooctane sulfonic acid co-treated with Pectins] results in decreased expression of FXR2 mRNA (PMID 36331819)
- [perfluorooctane sulfonic acid co-treated with Pectins] results in increased expression of FYB2 mRNA (PMID 36331819)
- [perfluorooctane sulfonic acid co-treated with Pectins] results in increased expression of FZD4 mRNA (PMID 36331819)
- [perfluorooctane sulfonic acid co-treated with Pectins] results in decreased expression of G6PC1 mRNA (PMID 36331819)
- [perfluorooctane sulfonic acid co-treated with Pectins] results in increased expression of GADD45A mRNA (PMID 36331819)
- [perfluorooctane sulfonic acid co-treated with Pectins] results in increased expression of GADD45B mRNA (PMID 36331819)
- [perfluorooctane sulfonic acid co-treated with Pectins] results in decreased expression of GADD45G mRNA (PMID 36331819)
- [perfluorooctane sulfonic acid co-treated with Pectins] results in increased expression of GADD45GIP1 mRNA (PMID 36331819)
- [perfluorooctane sulfonic acid co-treated with Pectins] results in decreased expression of GAK mRNA (PMID 36331819)
- [perfluorooctane sulfonic acid co-treated with Pectins] results in increased expression of GAL3ST1 mRNA (PMID 36331819)
- [perfluorooctane sulfonic acid co-treated with Pectins] results in increased expression of GALK1 mRNA (PMID 36331819)
- [perfluorooctane sulfonic acid co-treated with Pectins] results in increased expression of GALNS mRNA (PMID 36331819)
- [perfluorooctane sulfonic acid co-treated with Pectins] results in increased expression of GALNT11 mRNA (PMID 36331819)
- [perfluorooctane sulfonic acid co-treated with Pectins] results in decreased expression of GANAB mRNA (PMID 36331819)
- [perfluorooctane sulfonic acid co-treated with Pectins] results in increased expression of GARNL3 mRNA (PMID 36331819)
- [perfluorooctane sulfonic acid co-treated with Pectins] results in increased expression of GATB mRNA (PMID 36331819)
- [perfluorooctane sulfonic acid co-treated with Pectins] results in decreased expression of GATM mRNA (PMID 36331819)
- [perfluorooctane sulfonic acid co-treated with Pectins] results in increased expression of GBE1 mRNA (PMID 36331819)
- [perfluorooctane sulfonic acid co-treated with Pectins] results in decreased expression of GBF1 mRNA (PMID 36331819)
- [perfluorooctane sulfonic acid co-treated with Pectins] results in decreased expression of GBP3 mRNA (PMID 36331819)
- [perfluorooctane sulfonic acid co-treated with Pectins] results in decreased expression of GC mRNA (PMID 36331819)
- [perfluorooctane sulfonic acid co-treated with Pectins] results in decreased expression of GCC1 mRNA (PMID 36331819)
- [perfluorooctane sulfonic acid co-treated with Pectins] results in increased expression of GCHFR mRNA (PMID 36331819)
- [perfluorooctane sulfonic acid co-treated with Pectins] results in decreased expression of GCN1L1 mRNA (PMID 36331819)
- [perfluorooctane sulfonic acid co-treated with Pectins] results in decreased expression of GCNT4 mRNA (PMID 36331819)
- [perfluorooctane sulfonic acid co-treated with Pectins] results in increased expression of GDA mRNA (PMID 36331819)
- [perfluorooctane sulfonic acid co-treated with Pectins] results in increased expression of GDF15 mRNA (PMID 36331819)
- [perfluorooctane sulfonic acid co-treated with Pectins] results in decreased expression of GDF2 mRNA (PMID 36331819)
- [perfluorooctane sulfonic acid co-treated with Pectins] results in decreased expression of GEMIN5 mRNA (PMID 36331819)
- [perfluorooctane sulfonic acid co-treated with Pectins] results in decreased expression of GFOD2 mRNA (PMID 36331819)
- [perfluorooctane sulfonic acid co-treated with Pectins] results in increased expression of GGCT mRNA (PMID 36331819)
- [perfluorooctane sulfonic acid co-treated with Pectins] results in increased expression of GGT6 mRNA (PMID 36331819)
- [perfluorooctane sulfonic acid co-treated with Pectins] results in increased expression of GHDC mRNA (PMID 36331819)
- [perfluorooctane sulfonic acid co-treated with Pectins] results in increased expression of GHITM mRNA (PMID 36331819)
- [perfluorooctane sulfonic acid co-treated with Pectins] results in decreased expression of GHR mRNA (PMID 36331819)
- [perfluorooctane sulfonic acid co-treated with Pectins] results in decreased expression of GIGYF2 mRNA (PMID 36331819)
- [perfluorooctane sulfonic acid co-treated with Pectins] results in decreased expression of GIMAP4 mRNA (PMID 36331819)
- [perfluorooctane sulfonic acid co-treated with Pectins] results in increased expression of GIPC2 mRNA (PMID 36331819)
- [perfluorooctane sulfonic acid co-treated with Pectins] results in decreased expression of GJB2 mRNA (PMID 36331819)
- [perfluorooctane sulfonic acid co-treated with Pectins] results in decreased expression of GK mRNA (PMID 36331819)
- [perfluorooctane sulfonic acid co-treated with Pectins] results in decreased expression of GLCE mRNA (PMID 36331819)
- [perfluorooctane sulfonic acid co-treated with Pectins] results in decreased expression of GLO1 mRNA (PMID 36331819)
- [perfluorooctane sulfonic acid co-treated with Pectins] results in increased expression of GLRX3 mRNA (PMID 36331819)
- [perfluorooctane sulfonic acid co-treated with Pectins] results in decreased expression of GLS2 mRNA (PMID 36331819)
- [perfluorooctane sulfonic acid co-treated with Pectins] results in decreased expression of GLT28D2 mRNA (PMID 36331819)
- [perfluorooctane sulfonic acid co-treated with Pectins] results in decreased expression of GLUL mRNA (PMID 36331819)
- [perfluorooctane sulfonic acid co-treated with Pectins] results in decreased expression of GLYCTK mRNA (PMID 36331819)
- [perfluorooctane sulfonic acid co-treated with Pectins] results in increased expression of GMNN mRNA (PMID 36331819)
- [perfluorooctane sulfonic acid co-treated with Pectins] results in increased expression of GNA11 mRNA (PMID 36331819)
- [perfluorooctane sulfonic acid co-treated with Pectins] results in increased expression of GNAI1 mRNA (PMID 36331819)
- [perfluorooctane sulfonic acid co-treated with Pectins] results in decreased expression of GNAT1 mRNA (PMID 36331819)
- [perfluorooctane sulfonic acid co-treated with Pectins] results in decreased expression of GNS mRNA (PMID 36331819)
- [perfluorooctane sulfonic acid co-treated with Pectins] results in decreased expression of GOLGA4 mRNA (PMID 36331819)
- [perfluorooctane sulfonic acid co-treated with Pectins] results in increased expression of GOLIM4 mRNA (PMID 36331819)
- [perfluorooctane sulfonic acid co-treated with Pectins] results in increased expression of GORASP1 mRNA (PMID 36331819)
- [perfluorooctane sulfonic acid co-treated with Pectins] results in decreased expression of GPANK1 mRNA (PMID 36331819)
- [perfluorooctane sulfonic acid co-treated with Pectins] results in increased expression of GPAT3 mRNA (PMID 36331819)
- [perfluorooctane sulfonic acid co-treated with Pectins] results in decreased expression of GPC1 mRNA (PMID 36331819)
- [perfluorooctane sulfonic acid co-treated with Pectins] results in decreased expression of GPC4 mRNA (PMID 36331819)
- [perfluorooctane sulfonic acid co-treated with Pectins] results in decreased expression of GPD1 mRNA (PMID 36331819)
- [perfluorooctane sulfonic acid co-treated with Pectins] results in decreased expression of GPD2 mRNA (PMID 36331819)
- [perfluorooctane sulfonic acid co-treated with Pectins] results in increased expression of GPI1 mRNA (PMID 36331819)
- [perfluorooctane sulfonic acid co-treated with Pectins] results in decreased expression of GPKOW mRNA (PMID 36331819)
- [perfluorooctane sulfonic acid co-treated with Pectins] results in increased expression of GPNMB mRNA (PMID 36331819)
- [perfluorooctane sulfonic acid co-treated with Pectins] results in increased expression of GPR155 mRNA (PMID 36331819)
- [perfluorooctane sulfonic acid co-treated with Pectins] results in increased expression of GPR157 mRNA (PMID 36331819)
- [perfluorooctane sulfonic acid co-treated with Pectins] results in decreased expression of GPR162 mRNA (PMID 36331819)
- [perfluorooctane sulfonic acid co-treated with Pectins] results in increased expression of GPRC5B mRNA (PMID 36331819)
- [perfluorooctane sulfonic acid co-treated with Pectins] results in decreased expression of GPRIN3 mRNA (PMID 36331819)
- [perfluorooctane sulfonic acid co-treated with Pectins] results in increased expression of GPX2 mRNA (PMID 36331819)
- [perfluorooctane sulfonic acid co-treated with Pectins] results in increased expression of GPX4 mRNA (PMID 36331819)
- [perfluorooctane sulfonic acid co-treated with Pectins] results in increased expression of GPX4-PS2 mRNA (PMID 36331819)
- [perfluorooctane sulfonic acid co-treated with Pectins] results in increased expression of GPX7 mRNA (PMID 36331819)
- [perfluorooctane sulfonic acid co-treated with Pectins] results in decreased expression of GRASP mRNA (PMID 36331819)
- [perfluorooctane sulfonic acid co-treated with Pectins] results in decreased expression of GRB14 mRNA (PMID 36331819)
- [perfluorooctane sulfonic acid co-treated with Pectins] results in decreased expression of GRB7 mRNA (PMID 36331819)
- [perfluorooctane sulfonic acid co-treated with Pectins] results in decreased expression of GRIA3 mRNA (PMID 36331819)
- [perfluorooctane sulfonic acid co-treated with Pectins] results in decreased expression of GRID1 mRNA (PMID 36331819)
- [perfluorooctane sulfonic acid co-treated with Pectins] results in increased expression of GRINA mRNA (PMID 36331819)
- [perfluorooctane sulfonic acid co-treated with Pectins] results in decreased expression of GSDMD mRNA (PMID 36331819)
- [perfluorooctane sulfonic acid co-treated with Pectins] results in increased expression of GSKIP mRNA (PMID 36331819)
- [perfluorooctane sulfonic acid co-treated with Pectins] results in increased expression of GSR mRNA (PMID 36331819)
- [perfluorooctane sulfonic acid co-treated with Pectins] results in increased expression of GSTA1 mRNA (PMID 36331819)
- [perfluorooctane sulfonic acid co-treated with Pectins] results in increased expression of GSTA2 mRNA (PMID 36331819)
- [perfluorooctane sulfonic acid co-treated with Pectins] results in increased expression of GSTA4 mRNA (PMID 36331819)
- [perfluorooctane sulfonic acid co-treated with Pectins] results in increased expression of GSTA5 mRNA (PMID 36331819)
- [perfluorooctane sulfonic acid co-treated with Pectins] results in increased expression of GSTM1 mRNA (PMID 36331819)
- [perfluorooctane sulfonic acid co-treated with Pectins] results in increased expression of GSTM2 mRNA (PMID 36331819)
- [perfluorooctane sulfonic acid co-treated with Pectins] results in increased expression of GSTM2-PS1 mRNA (PMID 36331819)
- [perfluorooctane sulfonic acid co-treated with Pectins] results in increased expression of GSTM3 mRNA (PMID 36331819)
- [perfluorooctane sulfonic acid co-treated with Pectins] results in increased expression of GSTM4 mRNA (PMID 36331819)
- [perfluorooctane sulfonic acid co-treated with Pectins] results in increased expression of GSTM6 mRNA (PMID 36331819)
- [perfluorooctane sulfonic acid co-treated with Pectins] results in decreased expression of GSTP1 mRNA (PMID 36331819)
- [perfluorooctane sulfonic acid co-treated with Pectins] results in increased expression of GSTT1 mRNA (PMID 36331819)
- [perfluorooctane sulfonic acid co-treated with Pectins] results in increased expression of GSTT2 mRNA (PMID 36331819)
- [perfluorooctane sulfonic acid co-treated with Pectins] results in increased expression of GSTT3 mRNA (PMID 36331819)
- [perfluorooctane sulfonic acid co-treated with Pectins] results in increased expression of GTF2H5 mRNA (PMID 36331819)
- [perfluorooctane sulfonic acid co-treated with Pectins] results in decreased expression of GTF3C4 mRNA (PMID 36331819)
- [perfluorooctane sulfonic acid co-treated with Pectins] results in decreased expression of GUCD1 mRNA (PMID 36331819)
- [perfluorooctane sulfonic acid co-treated with Pectins] results in decreased expression of GULO mRNA (PMID 36331819)
- [perfluorooctane sulfonic acid co-treated with Pectins] results in increased expression of GYG1 mRNA (PMID 36331819)
- [perfluorooctane sulfonic acid co-treated with Pectins] results in increased expression of GYPC mRNA (PMID 36331819)
- [perfluorooctane sulfonic acid co-treated with Pectins] results in decreased expression of GYS2 mRNA (PMID 36331819)
- [perfluorooctane sulfonic acid co-treated with Pectins] results in increased expression of H19 mRNA (PMID 36331819)
- [perfluorooctane sulfonic acid co-treated with Pectins] results in decreased expression of H1F0 mRNA (PMID 36331819)
- [perfluorooctane sulfonic acid co-treated with Pectins] results in decreased expression of H2-D1 mRNA (PMID 36331819)
- [perfluorooctane sulfonic acid co-treated with Pectins] results in decreased expression of H2-K1 mRNA (PMID 36331819)
- [perfluorooctane sulfonic acid co-treated with Pectins] results in increased expression of H2-Q1 mRNA (PMID 36331819)
- [perfluorooctane sulfonic acid co-treated with Pectins] results in decreased expression of H2-Q6 mRNA (PMID 36331819)
- [perfluorooctane sulfonic acid co-treated with Pectins] results in decreased expression of H2-Q7 mRNA (PMID 36331819)
- [perfluorooctane sulfonic acid co-treated with Pectins] results in increased expression of H2-T10 mRNA (PMID 36331819)
- [perfluorooctane sulfonic acid co-treated with Pectins] results in decreased expression of H2-T23 mRNA (PMID 36331819)
- [perfluorooctane sulfonic acid co-treated with Pectins] results in increased expression of H2-T-PS mRNA (PMID 36331819)
- [perfluorooctane sulfonic acid co-treated with Pectins] results in increased expression of H3F3B mRNA (PMID 36331819)
- [perfluorooctane sulfonic acid co-treated with Pectins] results in increased expression of H4C8 mRNA (PMID 36331819)
- [perfluorooctane sulfonic acid co-treated with Pectins] results in increased expression of H4C9 mRNA (PMID 36331819)
- [perfluorooctane sulfonic acid co-treated with Pectins] results in decreased expression of HABP2 mRNA (PMID 36331819)
- [perfluorooctane sulfonic acid co-treated with Pectins] results in increased expression of HACD1 mRNA (PMID 36331819)
- [perfluorooctane sulfonic acid co-treated with Pectins] results in increased expression of HAMP2 mRNA (PMID 36331819)
- [perfluorooctane sulfonic acid co-treated with Pectins] results in decreased expression of HAO1 mRNA (PMID 36331819)
- [perfluorooctane sulfonic acid co-treated with Pectins] results in decreased expression of HAPLN4 mRNA (PMID 36331819)
- [perfluorooctane sulfonic acid co-treated with Pectins] results in increased expression of HAUS2 mRNA (PMID 36331819)
- [perfluorooctane sulfonic acid co-treated with Pectins] results in increased expression of HBA-A1 mRNA (PMID 36331819)
- [perfluorooctane sulfonic acid co-treated with Pectins] results in increased expression of HBA-A2 mRNA (PMID 36331819)
- [perfluorooctane sulfonic acid co-treated with Pectins] results in increased expression of HBB-BS mRNA (PMID 36331819)
- [perfluorooctane sulfonic acid co-treated with Pectins] results in increased expression of HBB-BT mRNA (PMID 36331819)
- [perfluorooctane sulfonic acid co-treated with Pectins] results in decreased expression of HC mRNA (PMID 36331819)
- [perfluorooctane sulfonic acid co-treated with Pectins] results in decreased expression of HCFC1 mRNA (PMID 36331819)
- [perfluorooctane sulfonic acid co-treated with Pectins] results in increased expression of HDAC3 mRNA (PMID 36331819)
- [perfluorooctane sulfonic acid co-treated with Pectins] results in decreased expression of HEATR1 mRNA (PMID 36331819)
- [perfluorooctane sulfonic acid co-treated with Pectins] results in decreased expression of HECTD1 mRNA (PMID 36331819)
- [perfluorooctane sulfonic acid co-treated with Pectins] results in decreased expression of HECTD2OS mRNA (PMID 36331819)
- [perfluorooctane sulfonic acid co-treated with Pectins] results in decreased expression of HEG1 mRNA (PMID 36331819)
- [perfluorooctane sulfonic acid co-treated with Pectins] results in increased expression of HELLS mRNA (PMID 36331819)
- [perfluorooctane sulfonic acid co-treated with Pectins] results in decreased expression of HELZ2 mRNA (PMID 36331819)
- [perfluorooctane sulfonic acid co-treated with Pectins] results in decreased expression of HERC6 mRNA (PMID 36331819)
- [perfluorooctane sulfonic acid co-treated with Pectins] results in decreased expression of HERPUD1 mRNA (PMID 36331819)
- [perfluorooctane sulfonic acid co-treated with Pectins] results in increased expression of HEXA mRNA (PMID 36331819)
- [perfluorooctane sulfonic acid co-treated with Pectins] results in decreased expression of HGFAC mRNA (PMID 36331819)
- [perfluorooctane sulfonic acid co-treated with Pectins] results in decreased expression of HHEX mRNA (PMID 36331819)
- [perfluorooctane sulfonic acid co-treated with Pectins] results in decreased expression of HHIP mRNA (PMID 36331819)
- [perfluorooctane sulfonic acid co-treated with Pectins] results in increased expression of HIBADH mRNA (PMID 36331819)
- [perfluorooctane sulfonic acid co-treated with Pectins] results in increased expression of HIBCH mRNA (PMID 36331819)
- [perfluorooctane sulfonic acid co-treated with Pectins] results in decreased expression of HIF1AN mRNA (PMID 36331819)
- [perfluorooctane sulfonic acid co-treated with Pectins] results in increased expression of HINT1 mRNA (PMID 36331819)
- [perfluorooctane sulfonic acid co-treated with Pectins] results in increased expression of HINT2 mRNA (PMID 36331819)
- [perfluorooctane sulfonic acid co-treated with Pectins] results in increased expression of HINT3 mRNA (PMID 36331819)
- [perfluorooctane sulfonic acid co-treated with Pectins] results in increased expression of HJV mRNA (PMID 36331819)
- [perfluorooctane sulfonic acid co-treated with Pectins] results in increased expression of HLCS mRNA (PMID 36331819)
- [perfluorooctane sulfonic acid co-treated with Pectins] results in decreased expression of HLF mRNA (PMID 36331819)
- [perfluorooctane sulfonic acid co-treated with Pectins] results in increased expression of HMGB2 mRNA (PMID 36331819)
- [perfluorooctane sulfonic acid co-treated with Pectins] results in increased expression of HMGN1 mRNA (PMID 36331819)
- [perfluorooctane sulfonic acid co-treated with Pectins] results in increased expression of HNF1AOS1 mRNA (PMID 36331819)
- [perfluorooctane sulfonic acid co-treated with Pectins] results in decreased expression of HNF4A mRNA (PMID 36331819)
- [perfluorooctane sulfonic acid co-treated with Pectins] results in increased expression of HNMT mRNA (PMID 36331819)
- [perfluorooctane sulfonic acid co-treated with Pectins] results in decreased expression of HNRNPA2B1 mRNA (PMID 36331819)
- [perfluorooctane sulfonic acid co-treated with Pectins] results in decreased expression of HNRNPA3 mRNA (PMID 36331819)
- [perfluorooctane sulfonic acid co-treated with Pectins] results in decreased expression of HNRNPM mRNA (PMID 36331819)
- [perfluorooctane sulfonic acid co-treated with Pectins] results in decreased expression of HNRNPUL2 mRNA (PMID 36331819)
- [perfluorooctane sulfonic acid co-treated with Pectins] results in decreased expression of HOMER3 mRNA (PMID 36331819)
- [perfluorooctane sulfonic acid co-treated with Pectins] results in decreased expression of HOOK3 mRNA (PMID 36331819)
- [perfluorooctane sulfonic acid co-treated with Pectins] results in decreased expression of HOPX mRNA (PMID 36331819)
- [perfluorooctane sulfonic acid co-treated with Pectins] results in increased expression of HP mRNA (PMID 36331819)
- [perfluorooctane sulfonic acid co-treated with Pectins] results in increased expression of HPGD mRNA (PMID 36331819)
- [perfluorooctane sulfonic acid co-treated with Pectins] results in increased expression of HPRT1 mRNA (PMID 36331819)
- [perfluorooctane sulfonic acid co-treated with Pectins] results in increased expression of HRK mRNA (PMID 36331819)
- [perfluorooctane sulfonic acid co-treated with Pectins] results in decreased expression of HS3ST3B1 mRNA (PMID 36331819)
- [perfluorooctane sulfonic acid co-treated with Pectins] results in decreased expression of HS6ST1 mRNA (PMID 36331819)
- [perfluorooctane sulfonic acid co-treated with Pectins] results in increased expression of HSCB mRNA (PMID 36331819)
- [perfluorooctane sulfonic acid co-treated with Pectins] results in decreased expression of HSD11B1 mRNA (PMID 36331819)
